MNXR198850: 3 Hexaprenyl 4 hydroxy 5 methoxybenzoate decarboxylase mitochondrial

Reaction: 2 Hexaprenyl 6 methoxyphenol (MNXM1369478) + CO2 (MNXM13) = 4-hydroxy-3-methoxy-5-(all-trans-hexaprenyl)benzoate (MNXM3166)
Not balanced or not checked.
Compounds:
- 2 Hexaprenyl 6 methoxyphenol (MNXM1369478; biggM:2hp6mp)
- CO2 (MNXM13; chebi:16526), CO2, charge 0, SMILES O=C=O
- 4-hydroxy-3-methoxy-5-(all-trans-hexaprenyl)benzoate (MNXM3166; chebi:57916), C38H55O4, charge -1, SMILES COC1=CC(C(=O)[O-])=CC(C/C=C(\C)CC/C=C(\C)CC/C=C(\C)CC/C=C(\C)CC/C=C(\C)CCC=C(C)C)=C1O
EC numbers: 4.1.1

The same reaction in each source database:
- BiGG 3HPH5MBDCm (3 Hexaprenyl 4 hydroxy 5 methoxybenzoate decarboxylase mitochondrial): 2 Hexaprenyl 6 methoxyphenol C37H56O2 + CO2 CO2 = 3 Hexaprenyl 4 hydroxy 5 methoxybenzoate C38H55O4
